CYP17A1 (Homo sapiens): relations recorded in PhosphoSitePlus

CYP17A1 has its phosphorylation controlled by PRKACA [PMID 16616104, 20160131].